JAK3
Type: protein
Organism: Homo sapiens
Identifier: P52333
Protein name: Tyrosine-protein kinase JAK3

Curated causal relations that act on it:
1. IL15RA (Interleukin-15 receptor subunit alpha) up-regulates JAK3.
  Evidence (PMID 30029643; Homo sapiens): Since Jak-STAT pathway primarily activated in IL-15-me- diated cell proliferation, we tested whether it is also participates in IL-15-mediated proliferation of FAPs. Interestingly, we found the expression of phospho-Jak3 and phospho-Tyk2, as well as their downstream, phospho- STAT3 and phospho-STAT5, was significantly upregulated
2. IL4R (Interleukin-4 receptor subunit alpha) up-regulates JAK3 (indirect).
  Evidence (PMID 7538655; Homo sapiens, B-lymphocyte): The overlapping and distinct protein tyrosine phosphorylation and activation of the same jak1 kinase in t lymphocytes strongly suggests that il-4 and il-9 share the common signal transduction pathways.
3. JAK1 (Tyrosine-protein kinase JAK1) up-regulates JAK3 (indirect).
  Evidence (PMID 10825200; Homo sapiens): Syk activation required jak3, probably indirectly via activation of jak1.
4. IL21R (Interleukin-21 receptor) up-regulates JAK3 by binding.
  Evidence (PMID 12093291; Homo sapiens, B-lymphocyte): Retroviral-mediated transduction of wild-type gamma c into xscid jt cells restored function to the il-21r, as shown by il-21-induced tyrosine phosphorylation of jak1 and jak3, and downstream activation of stat5
5. IL2RG (Cytokine receptor common subunit gamma) up-regulates JAK3 by binding.
  Evidence (PMID 18445337; Homo sapiens, B-lymphocyte): Jak3 is associated with the ?c20,21. Cytokine binding mediates the trans-phosphorylation of receptor associated jak kinases, which in turn phosphorylate tyrosine residues on the receptors themselves. The receptor phosphotyrosines serve as docking sites for sh2 domain proteins including the stat family of transcription factors which are activated by jak-mediated phosphorylation.
6. PTPN6 (Tyrosine-protein phosphatase non-receptor type 6) up-regulates JAK3 by dephosphorylation.
  Evidence (PMID 11021818; Homo sapiens): The expression of shp-1 protein was associated with dephosphorylation of the jak3 kinase.
7. PTPRC (Receptor-type tyrosine-protein phosphatase C) up-regulates JAK3 by dephosphorylation.
  Evidence (PMID 11994288; Homo sapiens, B-lymphocyte, RAMOS cell): These negative regulatory effects on ig class switching were concomitant with the ability of cd45 to dephosphorylate the induced phosphorylation of jak1, jak3,
8. IL15RA (Interleukin-15 receptor subunit alpha) up-regulates JAK3 by phosphorylation.
  Evidence (PMID 30029643; Homo sapiens): Since Jak-STAT pathway primarily activated in IL-15-me- diated cell proliferation, we tested whether it is also participates in IL-15-mediated proliferation of FAPs. Interestingly, we found the expression of phospho-Jak3 and phospho-Tyk2, as well as their downstream, phospho- STAT3 and phospho-STAT5, was significantly upregulated
9. JAK1 (Tyrosine-protein kinase JAK1) up-regulates JAK3 by phosphorylation.
  Evidence (PMID 17259970; Homo sapiens, T-lymphocyte): Il-7r signalling is initiated when il-7 crosslinks the extracellular domains of il-7ralpha and gammac, bringing together jak1 and jak3, which mutually phosphorylate each other, increasing their kinase activity.
10. JAK3 (Tyrosine-protein kinase JAK3) up-regulates JAK3 by phosphorylation at Tyr785 (NSLISSDyELLSDPT), Tyr939 (QICKGMEyLGSRRCV), Tyr904 (SLRLVMEyLPSGCLR), Tyr980 (LLPLDKDyYVVREPG).
  Evidence (PMID 18250158; Homo sapiens): The phosphorylation of wt jak3 and y980f/y981f/y785f mutant jak3 is presumably mediated through autophosphorylation at distinct jak3 sites within this model systemhosphorylation of jak3 on y785 has been reported to create a binding site for the adaptor protein sh2b-beta
  Evidence (PMID 18250158; Homo sapiens): Y904 and y939 are required for optimal jak3 autophosphorylation and kinase activity in vitro
  Evidence (PMID 9391116; Homo sapiens): We found that jak3 is autophosphorylated on multiple sites including y980 and y981. Compared with the activity of wild-type (wt) jak3, mutant y980f demonstrated markedly decreased kinase activity, and optimal phosphorylation of jak3 on other sites was dependent on y980 phosphorylation. The mutant y980f also exhibited reduced phosphorylation of its substrates, gammac and stat5a. In contrast, mutant y981f had greatly increased kinase activity, whereas the double mutant, yy980/981ff, had intermediate activity.
11. SOCS1 (Suppressor of cytokine signaling 1) down-regulates the activity of JAK3 by binding.
  Evidence (PMID 21508344; Homo sapiens): SOCS proteins bind to janus kinase and to certain cytokine receptors and signaling molecules, thereby suppressing further signaling events. Studies have shown that SOCS proteins are key physiological regulators of inflammation. Recent studies have also demonstrated that SOCS1 and SOCS3 are important regulators of adaptive immunity.Both SOCS1 and SOCS3 can inhibit JAK tyrosine kinase activity directly through their kinase inhibitory regions (KIR).
12. SOCS3 (Suppressor of cytokine signaling 3) down-regulates the activity of JAK3 by binding.
  Evidence (PMID 21508344; Homo sapiens): SOCS proteins bind to janus kinase and to certain cytokine receptors and signaling molecules, thereby suppressing further signaling events. Studies have shown that SOCS proteins are key physiological regulators of inflammation. Recent studies have also demonstrated that SOCS1 and SOCS3 are important regulators of adaptive immunity.Both SOCS1 and SOCS3 can inhibit JAK tyrosine kinase activity directly through their kinase inhibitory regions (KIR).
13. 9-(1-Methyl-4-pyrazolyl)-1-[1-(1-oxoprop-2-enyl)-2,3-dihydroindol-6-yl]-2-benzo[h][1,6]naphthyridinone (chemical) down-regulates the activity of JAK3 by chemical inhibition.
  Evidence (PMID 24556163; in vitro): This analysis revealed that QL47 also potently inhibits BMX with an IC50 of 6.7 nM but impressively displays more than 100-fold selectivity against EGFR, HER2, JAK3, BLK, TEC, and ITK that possess an equivalently placed cysteine
14. AT9283 (chemical) down-regulates JAK3 by chemical inhibition.
  Evidence (Other; Homo sapiens; Selleck)
15. TG101209 (chemical) down-regulates JAK3 by chemical inhibition.
  Evidence (Other; Homo sapiens; Selleck)
16. ruxolitinib (chemical) down-regulates the activity of JAK3 by chemical inhibition.
  Evidence (PMID 22037378; in vitro): Our data set represents the most detailed comprehensive assessment of the reactivity of known and clinical kinase inhibitors across the kinome published to date.   The data also show that for at least 15 of the 27 kinases that are the primary, intended targets for the compounds tested and that are represented in the assay panel, selective inhibitors, as assessed by both absolute selectivity across the kinome and selectivity relative to the primary target, are among the 72 tested here.
17. ruxolitinib (chemical) down-regulates JAK3 by chemical inhibition.
  Evidence (Other; Homo sapiens; Selleck)
18. tofacitinib (chemical) down-regulates the activity of JAK3 by chemical inhibition.
  Evidence (PMID 22037378; in vitro): Our data set represents the most detailed comprehensive assessment of the reactivity of known and clinical kinase inhibitors across the kinome published to date.   The data also show that for at least 15 of the 27 kinases that are the primary, intended targets for the compounds tested and that are represented in the assay panel, selective inhibitors, as assessed by both absolute selectivity across the kinome and selectivity relative to the primary target, are among the 72 tested here.
19. tofacitinib citrate (chemical) down-regulates JAK3 by chemical inhibition.
  Evidence (Other; Homo sapiens; Selleck)
20. PTPN2 (Tyrosine-protein phosphatase non-receptor type 2) down-regulates the activity of JAK3 by dephosphorylation.
  Evidence (PMID 15780598; Homo sapiens): Upon ligand binding, IL-2R , IL-6R or LeptinR , IFN-_R , IFN-_R and PRLR or growth hormone (GH) receptor associated JAKs become activated. These JAKs mediate phosphorylation of specific tyrosine residues and recruit STATs. Activated STATs are released from the receptor and translocate to the nucleus. PTP1B dephosphorylates JAK2, TYK2 and STAT5 . The 45-kDa form of TC-PTP was shown to dephosphorylate JAK1 and JAK3 as well as STAT1, STAT3 and STAT5.
21. PTPRC (Receptor-type tyrosine-protein phosphatase C) down-regulates the activity of JAK3 by dephosphorylation.
  Evidence (PMID 11201744; Mus musculus): CD45 is a JAK phosphatase and negatively regulates cytokine receptor signalling
22. JAK3 (Tyrosine-protein kinase JAK3) down-regulates JAK3 by phosphorylation at Tyr981 (LPLDKDYyVVREPGQ).
  Evidence (PMID 9391116; Homo sapiens): We found that jak3 is autophosphorylated on multiple sites including y980 and y981. Compared with the activity of wild-type (wt) jak3, mutant y980f demonstrated markedly decreased kinase activity, and optimal phosphorylation of jak3 on other sites was dependent on y980 phosphorylation. The mutant y980f also exhibited reduced phosphorylation of its substrates, gammac and stat5a. In contrast, mutant y981f had greatly increased kinase activity, whereas the double mutant, yy980/981ff, had intermediate activity.